Schematic representation illustrating the interplay of ethylene (ET), nitric oxide (NO), and polyamines (PAs) in salinity, hypoxia, and drought stresses in plants
Unraveling the crosstalk among ethylene, nitric oxide, and polyamines in tailoring the abiotic stress resilience in plants. Arun Kumar Maurya, et al. Stress Biol. 2025 Dec;5(1). PMC11893965, F5

Schematic representation illustrating the interplay of ethylene (ET), nitric oxide (NO), and polyamines (PAs) in salinity, hypoxia, and drought stresses in plants. A (1) Salinity causes cellular oxidative bursts and initiates the ET-ABA interaction and related signaling to induce stomatal closure. (2) Expression of salinity stress-induced genes results in the synthesis of osmolytes such as glycine betaine, sorbitol, and proline that maintain cellular ion homeostasis. (3) On the other hand, low ET level upregulates PA synthesis via CDPK-mediated signaling through SAMS, or unutilized SAM is diverted to PA synthesis. (4) A low level of ET is possibly ensured by the regulation of ET synthesizing enzyme ACS by NO through S-nitrosylation. (5) The PAs help directly in salinity stress mitigation by ROS scavenging or indirectly by promoting proline synthesis and maintaining cellular ion homeostasis. (6–7) To maintain cellular PA level, excess PAs are oxidized by polyamine oxidases (PAOs), generating H2O2 that induces NO synthesis through activation of NR/NOS enzymes. (8) NO also helps in re-functionalizing the organelles like mitochondria and chloroplast that exhibit reduced activities due to oxidative stress. (9) NO is also stored for rapid response as S-Nitrosoglutathione (GSNO) (sequestered with reduced glutathione, GSH) and released instantly as and when required. (10) Excess GSNO is removed by GSNO reductase (GSNOR) whose level is finely regulated by in vitro ROS pool. Salicylhdroxamic acid (SHAM), an inhibitor of alternate oxidase (AOX), acts by blocking the uninhibited flow of electrons through AOX. SNP: NO donor. B (1) Hypoxia tolerance involves ET and NO as key regulating molecules. (2) Hypoxia induces oxidative burst through NADPH oxidase that activates ET synthesis. (3) It leads to enhanced gene expression related to hypoxia/anaerobic metabolism through ET-augmented stability of a hypoxia-specific group of transcription factors called ERFVII. (4) The ET-mediated NO depletion leads to the accumulation of ERFVII as ET provides stability to these proteins. Stabilized ERFVII moves to the nucleus where it helps in the upregulation of genes such as SAMS which participates in PA synthesis, and the hypoxia/anaerobic metabolism-related genes. (5) The presence of NO or O2 makes ERFVII unstable and induces its degradation by the N-degron pathway. (6–7) NO synthesis is also upregulated via activation of NR/NOS-like protein following PA synthesis, probably through H2O2 generated by PA oxidation mediated by PAOs. (8) NO acts as a key regulating molecule inhibiting enzymes involved in ET (ACO, ACS) and PA synthesis (SAMS) possibly through S-nitrosylation. (9) NO also augments hypoxia tolerance by enhancing the activity of PHYTOGLOBIN1 (PGB1), which scavenges cellular NO that contributes to ERFVII destabilization. (10) Hypoxia is also regulated by induction of alternative oxidase (AOX), a terminal oxidase enzyme, present in mitochondria, associated with hypoxia tolerance by helping in NO generation. C (1) Drought stress induces NADPH oxidase-dependent oxidative burst, leading to membrane damage, lipid peroxidation, ion leakage, and osmotic changes. (2–3) In response to this, signaling molecules such as ABA and NO are synthesized but ET is found to be downregulated through S-nitrosylation of key ET synthesizing enzymes (ACS, ACO). (4–5) Synthesized ABA is imported into the cell via an ABA importer that causes regulation of various drought stress-related gene expressions (including PAs) and inhibition of the K+ channel that causes stomatal closure to prevent further loss of water. (6) Upregulated PAs synthesized in response to drought stress help in quenching ROS, preventing ion leakage, ameliorating membrane damages as well as lipid oxidation. (7,3) Increased PA synthesis during drought stress is mainly derived from the SAM pool as ET remains downregulated during drought stress. (8,2) Elevated level of PA is oxidized by polyamine oxidases (PAOs) generating H2O2 that further induces synthesis of NO through NR/NOS-like enzyme ensuring well-coordinated regulation among ET-NO-PAs. Abbreviations: ATE, Arg-tRNA transferase; PRT, Proteolysis; poly-Ub, poly-ubiquitin chain

Candidate Homo sapiens genes, from OCR of the figure and alias matching: MAT1A, GSC, SMOX, PAOX, ADH5, ACOX1, LONP1, ACACA, BMS1, ACACB, ERF, ETF1, CALCR, SLC31A1, CCDC174, PLA2G15, ACSS2, ACCS, KLK15, DECR1, AMD1, ATM
